Regulon: EFG1 regulon (part 3 of 9)
Species: Candida albicans SC5314
Database: YEASTRACT+
Systematic name: CR_07890W_A
Product: KilA-N domain-containing central transcriptional regulator EFG1
Targets: 6173 genes: 676 with DNA binding evidence, 6166 with expression evidence, 669 with both
Sign: positive means that the factor raises the gene's expression

YPP1, C4_00810C_A, C4_00820W_A, C4_00940W_A, C4_01020C_A, C4_01120C_A, C4_01140C_A, C4_01340W_A, C4_01420W_A, C4_01500W_A, C4_01590C_A, C4_01600C_A, C4_01610C_A, C4_01660W_A, C4_01820C_A, C4_01840C_A, C4_01930C_A, C4_02080W_A, C4_02090C_A, C4_02200C_A, C4_02210W_A, HQD2, C4_02260C_A, C4_02400C_A, C4_02430W_A,
C4_02450W_A, C4_02460W_A, PRE7, C4_02510W_A, C4_02520C_A, C4_02850W_A, C4_02960W_A, C4_03040W_A, C4_03050C_A, DNF3, C4_03160C_A, C4_03190W_A, C4_03290W_A, C4_03320W_A, AIF1, C4_03410W_A, C4_03490C_A, C4_03580W_A, C4_03700W_A, C4_03730C_A, C4_03740W_A, C4_03750C_A, C4_03780C_A, C4_03830W_A, C4_03850W_A,
C4_04110W_A, C4_04160W_A, C4_04180C_A, C4_04230W_A, C4_04240C_A, C4_04300C_A, C4_04390W_A, C4_04520W_A, C4_04720W_A, C4_04820C_A, C4_04870C_A, C4_04950W_A, C4_04970C_A, C4_04990C_A, C4_05010W_A, C4_05220C_A, C4_05260W_A, C4_05310W_A, C4_05330C_A, C4_05340W_A, C4_05360C_A, C4_05380C_A, C4_05400C_A, C4_05590W_A, C4_05730W_A,
C4_05850C_A, C4_06090C_A, NUM11, C4_06210C_A, C4_06370C_A, SYF1, C4_06430C_A, C4_06440C_A, C4_06450W_A, TCA17, C4_06470W_A, C4_06790W_A, C4_06840W_A, C4_06850C_A, SEM1, C4_07080C_A, BRR2, C4_07140W_A, C5_00030W_A, C5_00040C_A, C5_00130C_A, C5_00160W_A, C5_00260W_A, C5_00320W_A, C5_00330C_A,
C5_00350C_A, C5_00380W_A, C5_00510W_A, C5_00530W_A, C5_00550C_A, DNF2, C5_00790C_A, C5_00820W_A, C5_00850C_A, C5_01050C_A, C5_01110W_A, PPR4, C5_01220W_A, C5_01260W_A, C5_01540W_A, C5_01550C_A, C5_01560C_A, C5_01710C_A, C5_01730W_A, C5_01890W_A, C5_01900C_A, C5_01960C_A, C5_01980C_A, C5_02040W_A, C5_02130W_A,
C5_02190C_A, C5_02590C_A, C5_02620C_A, C5_02660C_A, C5_02680W_A, C5_02740W_A, C5_02780W_A, C5_02820C_A, C5_02850W_A, C5_02990W_A, RUT1, C5_03110C_A, C5_03150W_A, C5_03290C_A, C5_03300C_A, LSM7, C5_03410C_A, C5_03440W_A, C5_03460C_A, C5_03480C_A, C5_03530C_A, C5_03670C_A, C5_03830C_A, CSU52, C5_03920C_A,
C5_03970W_A, C5_03980W_A, C5_04030W_A, C5_04140W_A, C5_04290C_A, C5_04300C_A, C5_04460C_A, C5_04530W_A, C5_04620C_A, C5_04640C_A, C5_04720C_A, C5_04770W_A, C5_04790C_A, C5_04860C_A, C5_04890C_A, C5_04920C_A, C5_04960W_A, C5_05060C_A, MSS2, C5_05180W_A, COR1, C5_05250C_A, C5_05270C_A, C6_00090W_A, C6_00170C_A,
NUO3, OCT1, C6_00520W_A, C6_00550W_A, C6_00730W_A, C6_00760W_A, C6_00920W_A, C6_00940C_A, C6_01130W_A, C6_01220C_A, C6_01340C_A, C6_01360W_A, C6_01460C_A, C6_01470W_A, C6_01550C_A, C6_01560W_A, C6_01590W_A, C6_01620W_A, C6_01780C_A, C6_01920C_A, C6_01980C_A, C6_02190C_A, C6_02230W_A, C6_02250W_A, C6_02280W_A,
C6_02290C_A, C6_02330W_A, C6_02350C_A, C6_02370C_A, C6_02380W_A, C6_02430W_A, C6_02460C_A, C6_02470W_A, C6_02480W_A, C6_02690C_A, C6_02740W_A, C6_02760W_A, C6_02940C_A, C6_02970C_A, C6_03070C_A, C6_03130W_A, EMF1, C6_03360C_A, C6_03380W_A, C6_03420W_A, C6_03460W_A, C6_03470W_A, C6_03550C_A, C6_03730C_A, PHO80,
C6_03820C_A, C6_04070C_A, C6_04110W_A, C6_04150W_A, C6_04180W_A, C6_04240W_A, C6_04320C_A, C6_04340W_A, C6_04370W_A, C6_04560W_A, C7_00160C_A, C7_00200W_A, C7_00270W_A, C7_00310C_A, C7_00330C_A, C7_00380W_A, C7_00430W_A, C7_00490C_A, C7_00500W_A, CTR9, C7_00760C_A, C7_00770W_A, C7_00810W_A, C7_00830C_A, C7_00840C_A,
C7_01000C_A, C7_01010W_A, C7_01030C_A, C7_01150W_A, C7_01160C_A, C7_01350C_A, QCE1, C7_01570C_A, C7_01600W_A, C7_01660C_A, C7_01670W_A, MCP1, C7_01880C_A, C7_01950W_A, C7_01960W_A, C7_02110W_A, C7_02120C_A, C7_02220C_A, C7_02260W_A, C7_02280W_A, C7_02290W_A, C7_02310C_A, C7_02340C_A, C7_02480W_A, LSM4,
C7_02660C_A, EPT1, DOA10, C7_03000C_A, SAP190, C7_03200C_A, C7_03270W_A, C7_03350C_A, C7_03380W_A, C7_03400C_A, C7_03620C_A, C7_03730C_A, C7_03760W_A, C7_03840W_A, C7_03880C_A, C7_03990C_A, ENV7, C7_04310C_A, CAC2, CAK1, CAM1, CAM1-1, CAS5, CAT8, CBF1,
CBK1, CCC2, CCN1, CCR4, CCT7, CCT8, CDC14, CDC39, CDC45, CDC46, CDC47, CDC54, CDC6, CDC73, CEF1, CEF3, CEM1, CFL1, CFL2, CFL4, CFL5, CGT1, CHO2, CHS7, CHT3,
CIC1, CIS2, CIT1, CKA1, CKA2, CNS1, CNT, COG4, COI1, COQ5, COX11, COX15, COX17, CR_00010C_A, NGS1, CR_00310C_A, CR_00460C_A, CR_00490W_A, CR_00570W_A, CR_00660W_A, CR_00700W_A, CR_01080W_A, CR_01100C_A, TAF10, CR_01260W_A,
CR_01280C_A, CR_01300W_A, CR_01320C_A, CR_01370C_A, GPI15, CR_01600C_A, CR_01780W_A, CR_01810C_A, CR_02100C_A, CR_02590C_A, CR_02620C_A, CR_02630C_A, CR_02670C_A, CR_02680W_A, CR_02700W_A, CR_02890C_A, CR_02930W_A, CR_02940C_A, MRP21, CR_03110W_A, CR_03120W_A, CR_03160W_A, CR_03240C_A, CR_03250C_A, CR_03310C_A,
CR_03350C_A, CR_03400W_A, CR_03470W_A, CR_03530W_A, CR_03640C_A, CR_03660C_A, CR_03710C_A, CR_03740C_A, CR_03840C_A, TAF12L, CR_03940W_A, CR_04140W_A, CR_04150W_A, CR_04230W_A, CR_04240C_A, CR_04270C_A, CR_04410W_A, CR_04450C_A, CR_04580W_A, CR_04750W_A, CR_04830C_A, CR_04850C_A, SAP155, CR_05150W_A, CR_05210W_A,
CR_05330W_A, CR_05450C_A, CR_05480W_A, CR_05500C_A, CR_05680C_A, CR_05840W_A, CR_05910W_A, CR_05970C_A, CR_06140W_A, CR_06190C_A, CR_06200C_A, CR_06210C_A, CR_06330C_A, CR_06450W_A, CR_06530W_A, CR_06600C_A, ICE2, SPC97, CR_06770C_A, CR_06780W_A, CR_06840W_A, CR_06930W_A, ORC5, CR_06990W_A, CR_07020W_A,
CR_07200W_A, CR_07310W_A, CR_07320C_A, CR_07370W_A, CR_07470W_A, FUN30, CR_07670W_A, CR_07740W_A, CR_07760W_A, CR_07820W_A, CR_07850W_A, CR_07870W_A, CR_07940W_A, CR_08130W_A, CR_08400C_A, CR_08440W_A, CR_08590W_A, CR_08900C_A, CR_08930C_A, CR_08940W_A, CR_08980C_A, CR_09100C_A, PRP4, CR_09500C_A, CR_09510C_A,
CR_09640C_A, CR_09830W_A, CR_09990W_A, CR_10120C_A, CR_10140W_A, CR_10190C_A, CR_10380C_A, CR_10400W_A, CR_10830C_A, CSA1, CSA2, CSE4, CSH3, CSP2, CTA7, CTF1, CTF5, CTP1, CWH8, CWT1, CYC1, CYM1, CYS4, CYT1, CYT2,
DAG7, DAL81, DAO1, DAO2, DAP2, DBF2, DBP2, DBP7, DBP8, DCP2, DCW1, DED1, DED81, DFG5, DFR1, DHH1, DIE2, DIM1, DIP2, DLD2, DNM1, DOA4, DOT1, DOT4, DPB2,
DPP2, DRG1, DSE1, DTD2, DUN1, DUR4, DUT1, ECM18, ECM22, EFH1, EFT2, EGD1, EGD2, ELF1, ELP3, EMP46, EMP70, ENA2, ENA21, ENG1, ENP1, ENP2, ERB1, ERD1, ERF1,
ERG12, ERG13, ERG25, ERV1, ESC4, EXM2, EXO1, FAA4, FAD3, FCA1, FCR1, FCY21, FCY23, FEN1, FEN12, FESUR1, FET31, FET33, FGR17, FGR24, FGR39, FGR41, FGR50, FHL1, FKH2,
FLC2, FLC3, FLO8, FLU1, FMA1, FOX3, FRE10, FRE9, FRP1, FRP2, FRS1, FTH2, FUM12, FUN31, GAP1, GAP5, GAR1, GCD11, GCN1, GCN4, GCR3, GCS1, GCV1, GCV2, GCV3,
GDA1, GDH3, GDS1, GEA2, GIM5, GIS2, GIT2, GLR1, GNP3, GPI19, GPI8, GPR1, GRX3, GSG1, GTT12, GUA1, GUP1, GUS1, GUT1, GWT1, GZF3, HAM1, HAP2, HAP3, HAP41,
HAP42, HAP43, HAP5, HAT2, HCM1, HEM14, HEM3, HFL1, HFL2, HGT10, HGT13, HGT14, HGT20, HGT3, HHF1, HHF22, HHO1, HHT2, HHT21, HIP1, HIS3, HIS4, HIS5, HIS7, HMG1,
HMO1, HMX1, HNM1, HNM4, HOM3, HOM6, HOS2, HOS3, HSP60, HST3, HST7, HSX11, HTA1, HTA2, HTA3, HTB1, HUT1, IDH1, IDH2, IDP1, IFG3, IFM1, ILV1, ILV2, ILV3,
ILV6, IMG2, IMH3, INO2, INT1, IPT1, IRR1, ISC1, ISU1, ISW2, ITS1, ITS2, JEM1, JIP5, KAR2, KAR4, KCS1, KEM1, KGD1, KGD2, KIP3, KIS1, KNS1, KRE30, KRS1,
KTR2, KTR4, LCB2, LDG3, LEA1, LEU3, LPG20, LRG1, LSC1, LSC2, LTE1, LYS12, LYS14, LYS144, LYS2, LYS22, LYS4, MAK16, MAM33, MAS1, MAS2, MCD1, MCD4, MCI4, MCM1,
MCM2, MCM3, MCM6, MCR1, MDH1-1, MDJ1, MDL2, MDN1, MEA1, MEC3, MED1, MED11, MED14, MED17, MED19, MED9, MEF2, MES1, MET1, MET16, MET18, MET2, MET4, MEU1, MEX67,
MFG1, MGE1, MGM101, MIA40, MIR1, MIS11, MIS12, MLH3, MLP1, MMS22, MNN10, MNN11, MNN13, MNN23, MNN26, MNN4, MP65, C5_01700W_A, MPS1, MRE11, MRP17, MRP2, MRP20, MRP7, MRPL10,
MRPL19, MRPL3, MRPL33, MRPL37, MRPL40, MRPL6, MRPL8, MRPS9, MRS2, MRS4, MRS7, MRT4, MSF1, MSH6, MSK1, MSM1, MSS11, MSS116, MSS51, MST1, MSU1, MSW1, MTO1, MTS1, MUP1,
MVB12, MVD, NAD1, NAD2, NAD4, NAD5, NAG4, NAM2, NAM7, NAN1, NAR1, NBN1, NBP35, NCE103, NDH51, NDT80, NEP1, NGG1, NGT1, NHP2, NHX1, NIK1, NIP1, NIP7, NIT3,
NOC4, NOG2, NOP1, NOP14, NOP15, NOP5, NOT3, NOT5, NPL4, NRG1, NRM1, NUC2, NUO2, NUP49, NUP60, NUP84, OAC1, OCA1, OFI1, OGG1, OPI3, PAM16, PAM17, PAM18, PAP1,
PBP2, PBS2, PDC2, PDE1, PDE2, PDR16, PEA2, PET100, PET127, PET9, PEX1, PGA1, PGA14, PGA15, PGA26, PGA30, PGA31, PGA32, PGA34, PGA38, PGA53, PGA55, PGA6, PGA7, PGM2,
PHA2, PHO13, PHO4, PHO8, PHO81, PHO84, PHO87, PHO88, PHO89, PIM1, PIR1, PMA1, PMC1, PMM1, PMT1, PMT2, PMT5, PMT6, POL1, POL2, POL30, POL32, POL5, POP2, PPG1,
PPH3, PPR1, PPT1, PRO1, PRO3, PRS, PRS1, PRS5, PRT1, PST3, PSY2, PTC8, PTR22, PUF3, PUS7, PWP2, QCR2, QCR8, QCR9, QDR3, RAM1, RAT1, RBE1, RBF1, RBT5,
RCA1, RCH1, RCL1, RDN18, RDN58, REI1, REP1, RER2, REX2, RFC4, RGT1, RHB1, RHD1, RHD3, RIB1, RIC1, RIM11, RIM2, RIP1, RIX7, RKI1, RLI1, RLM1, RLP24, RMP1,
RNR3, RNY11, ROA1, ROD1, RPA135, RPA190, RPB11, RPB4, RPB7, RPB8, RPC19, RPC40, RPD3, RPD31, RPG1A, RPL10, RPL11, RPL13, RPL14, RPL16A, RPL17B, RPL18, RPL20B, RPL24A, RPL25,
RPL28, RPL3, RPL35, RPL39, RPL4B, RPL5, RPL6, RPM2, RPN10, RPN6, RPO21, RPO26, RPO41, RPP0, RPP1A, RPP1B, RPP2A, RPP2B, RPS12, RPS13, RPS15, RPS16A, RPS18, RPS21, RPS23A,
RPS25B, RPS26A, RPS27, RPS27A, RPS28B, RPS3, RPS30, RPS42, RPS4A, RPS7A, RPS8A, RPS9B, RPT5, RRN3, RRNL, RRNS, RRP8, RTA2, RTA3, RXT3, SAL6, SAM2, SAM37, SAM50, SAM51,
SAP1, SCH9, SCW11, SDH12, SDH2, SDH4, SEC15, SEC4, SEC7, SEF1, SEF2, SEN1, SEN2, SEO1, SER1, SER2, SER33, SES1, SET2, SET6, SFL1, SFP1, SFU1, SGE1, SHM2,
SIK1, SIM1, SIN3, SIT4, SIW14, SKI3, SKN1, SKO1, SLC1, SLF1, SLP2, SLR1, SMC2, SMC4, SMC5, SMI1B, SMM1, SNF2, SNF5, SNO1, SNP3, SNT1, SNU114, SOD1, SOD2,
SOD4, SOF1, SOL1, SPC34, SPC98, SPE1, SPE2, SPE3, SPL1, SPO1, SPO11, SPS20, SPT20, SPT7, SRP54, SSA2, SSB1, SSC1, SSH1, SSU72, SSY1, SSZ1, STE2, STE3, STN1,
STP1, STR2, STT3, STV1, SUB2, SUP35, SUT1, SUV3, SWD1, SWE1, SWI1, SYG1, TAC1, TAZ1, TBF1, TCC1, TFB3, THR1, TIF34, TIF35, TIF5, TIM10, TIM12, TIM13, TIM17,
TIM21, TIM22, TIM23, TIM44, TIM50, TIM54, TIM9, TIP1, TLG2, TOM20, TOM22, TOM40, TOM6, TOM7, TOM70, TOP1, TOP2, TOS4, TPK1, TPK2, TPO3, TRA1, TRM2, TRP1, TRP3,
TRP5, TRX1, TSC11, TSM1, TSR1, TSR2, TUB4, TUF1, TUP1, UBA2, UGA3, ULP1, ULP3, URA2, URA3, URA4, URA7, URE2, UTP13, UTP18, UTP20, UTP21, UTP22, UTP4, VAS1,
VID21, VMA7, VMA8, VPH1, VPS20, VRG4, VTC3, WAR1, WHI3, WOR1, WOR2, WOR4, XOG1, XUT1, YAF9, YBN5, YBP1, YCF1, YCG1, YCP4, YHB4, YHB5, YHM1, YHM2, YMC1,
YML6, YMX6, YNK1, YOR1, YOX1, YVH1, YWP1, ZCF2, ZCF20, ZCF21, ZCF25, ZCF29, ZCF31, ZCF8

RNA-seq - wt vs TF mutant (indirect evidence; PMID 31116789). Strain P76067. Condition: Hyphal growth (RPMI + 10% serum at 37°C for 4 hours). Genes negatively regulated (58):
AAP1, AMO1, ATP9, BTA1, C1_01210W_A, C1_05520W_A, C1_10140C_A, C1_10570C_A, C2_02910W_A, C2_03110W_A, C2_07280W_A, C2_07760W_A, C2_07790C_A, C3_02060W_A, C3_07070C_A, C4_02190C_A, C4_02660W_A, C4_03500C_A, C4_03710C_A, C5_03520W_A, C5_04390C_A, C6_04230W_A, C7_03140W_A, CAN1, CDR3,
CPA2, CR_02780W_A, CR_08310C_A, CR_08830W_A, SLP3, CR_09390C_A, CR_10200W_A, CR_10640W_A, EBP7, ECI1, FGR22, FTH1, FUS1, GAP2, GPT1, GST1, GSY1, IFE1, IFF8, LEU2, LIP4, MET14, MET3, NUP, PHO100,
SPO75, SSU1, SUL2, THI4, ZCF19, C2_00130W_A, C2_09410W_A, C7_03190C_A

RNA-seq analysis - WT vs TF Deletion (indirect evidence; PMID 31116789). Strain P87. Condition: Grown overnight cultures into 25 ml of RPMI + 10% serum to an OD600 of 0.2. Cells were then grown for 4 hours with vigorous shaking (225 rpm) in an incubator shaker. Transcription factor gene deletion. Genes positively regulated (1732):
AAT21, ABC1, ABP1, ABP2, ABZ1, ACC1, ACF2, ACH1, ACS1, ACT1, ADAEC, ADH1, ADH2, ADH5, AGT1, AGA1, AGE1, AGM1, AGO1, AGP2, AHP1, AHP2, AHR1, AKL1, ALD6,
ALG7, ALG9, ALS1, ALS3, ALS5, ALS9, ALT1, AMS1, AOX1, AOX2, APE2, APL5, APM4, APR1, AQY1, ARA1, ARD, ARE2, ARF1, ARG1, ARG3, ARG4, ARG5,6, ARG8, ARH2,
ARO9, ASM3, ASR1, ASR2, ASR3, ATC1, ATG1, ATG15, ATO1, ATO2, ATO5, ATO6, AUT7, AVT7, AYR2, BBC1, BCR1, BEM2, BET2, BGL2, BGL22, BLP1, BMT1, BMT5, BMT7,
BMT8, BNA4, BRG1, BTS1, BUB2, BUB3, BUD14, BUL1, C1_00190C_A, C1_00210C_A, C1_00270W_A, C1_00310W_A, C1_00320W_A, C1_00420W_A, ATG18, C1_00520W_A, C1_00570C_A, C1_00630W_A, C1_00760W_A, C1_00830W_A, C1_01130W_A, GAC1, C1_01190C_A, C1_01220C_A, C1_01290C_A,
C1_01300W_A, C1_01360C_A, HOT1, C1_01400C_A, C1_01460W_A, C1_01490W_A, C1_01510W_A, C1_01710W_A, C1_01840C_A, C1_01890C_A, C1_01930W_A, C1_02060W_A, C1_02210W_A, C1_02220C_A, C1_02240W_A, C1_02270C_A, PMP5, C1_02760W_A, C1_02780W_A, TCB3, C1_03140W_A, C1_03150C_A, C1_03170C_A, C1_03260W_A, C1_03270W_A,
C1_03330C_A, C1_03400W_A, C1_03490W_A, C1_03510C_A, C1_03660W_A, C1_03720C_A, C1_03750W_A, C1_03960C_A, IFD1, C1_04430C_A, C1_04440W_A, C1_04470C_A, C1_04560W_A, C1_04580C_A, C1_04590W_A, C1_04620W_A, C1_04700C_A, C1_04860W_A, C1_05200C_A, C1_05320C_A, C1_05370C_A, C1_05440C_A, C1_05450W_A, C1_05540C_A, C1_05610W_A,
C1_05630C_A, C1_05670W_A, C1_05740C_A, C1_05890W_A, C1_05920W_A, C1_05950C_A, C1_05980W_A, C1_06000W_A, C1_06160W_A, C1_06190C_A, C1_06200W_A, C1_06470W_A, C1_06660W_A, C1_06920C_A, C1_06970C_A, C1_06980C_A, C1_07040C_A, C1_07050C_A, RTT102, C1_07160C_A, C1_07220W_A, C1_07260C_A, C1_07440W_A, C1_07530W_A, C1_07570C_A,
C1_07640C_A, C1_07650W_A, C1_07780W_A, OSH2, C1_08340C_A, C1_08350C_A, C1_08530W_A, YPK1, C1_08610C_A, C1_08680C_A, C1_08760W_A, C1_08770W_A, C1_08800W_A, C1_08900W_A, C1_09000W_A, C1_09040C_A, C1_09060C_A, MNN47, C1_09220W_A, C1_09310C_A, C1_09340C_A, EFR3, C1_09430W_A, C1_09610W_A, C1_09650W_A,
C1_09750W_A, C1_09840C_A, CUB1, C1_10090C_A, C1_10120C_A, C1_10130W_A, C1_10240C_A, C1_10280C_A, C1_10360C_A, C1_10500W_A, C1_10510W_A, C1_10560C_A, C1_10630C_A, TCB1, C1_10730W_A, C1_10820C_A, C1_10840C_A, C1_10960W_A, C1_11080W_A, C1_11120C_A, C1_11200W_A, C1_11250W_A, C1_11270W_A, C1_11320C_A, C1_11510C_A,
C1_11530C_A, C1_11580W_A, C1_11610C_A, C1_11670W_A, C1_11720W_A, C1_11730W_A, C1_11770C_A, C1_11850W_A, C1_11890W_A, C1_11920W_A, C1_11940C_A, C1_12140W_A, C1_12150C_A, C1_12180C_A, C1_12250C_A, C1_12470W_A, C1_12570C_A, C1_12700W_A, C1_12860C_A, C1_12880C_A, C1_12900W_A, C1_13100W_A, C1_13190W_A, C1_13250W_A, C1_13330C_A,
C1_13810W_A, C1_14030W_A, APL1, C1_14060W_A, C1_14170W_A, C1_14180W_A, C1_14190C_A, C1_14550C_A, C1_14630C_A, C2_00110W_A, C2_00180C_A, C2_00230W_A, C2_00320W_A, C2_00350W_A, C2_00510W_A, C2_00640W_A, C2_00690W_A, C2_00740C_A, C2_00760C_A, C2_00770W_A, C2_00860C_A, C2_00940W_A, C2_01250W_A, C2_01340W_A, ENT2,
C2_01440C_A, C2_01450C_A, C2_01530C_A, C2_01540W_A, C2_01650W_A, C2_01660C_A, C2_01920C_A, C2_02040W_A, C2_02110C_A, ZRT3, C2_02190C_A, C2_02220C_A, C2_02230C_A, C2_02330W_A, C2_02390W_A, C2_02410W_A, C2_02670C_A, ECS3, MUD2, C2_02820C_A, C2_02840C_A, C2_02870W_A, ERI1, C2_02920W_A, C2_02930C_A,
C2_02960C_A, C2_03000C_A, C2_03020C_A, C2_03130W_A, C2_03170W_A, C2_03260W_A, C2_03340W_A, C2_03360W_A, C2_03420C_A, C2_03460C_A, C2_03530W_A, C2_03630W_A, C2_03800C_A, C2_04000C_A, C2_04080W_A, C2_04100W_A, C2_04340C_A, C2_04430W_A, C2_04440W_A, C2_04450W_A, C2_04480W_A, C2_04750W_A, C2_04850C_A, C2_05170W_A, C2_05480C_A,
SNP1, ECS2, C2_05570C_A, C2_05580W_A, C2_05710C_A, OSH4, C2_05770W_A, C2_05800C_A, C2_05820W_A, C2_05860C_A, C2_05990C_A, C2_06080C_A, C2_06090W_A, C2_06320W_A, C2_06530W_A, CIS302, C2_06570C_A, C2_06630C_A, C2_06920C_A, C2_06990W_A, HSH49, C2_07140W_A, C2_07180W_A, C2_07220W_A, C2_07290W_A,
C2_07360W_A, C2_07390C_A, C2_07620W_A, C2_07630C_A, C2_07640W_A, C2_07650C_A, C2_07720C_A, C2_08090W_A, C2_08100W_A, C2_08170W_A, C2_08330W_A, C2_08340C_A, C2_08390W_A, C2_08450W_A, C2_08520C_A, IRF1, C2_08920W_A, C2_08950W_A, C2_08960C_A, C2_08990C_A, C2_09050C_A, C2_09070C_A, C2_09590C_A, C2_09650W_A, C2_09710C_A,
C2_09760W_A, C2_09800C_A, C2_09810C_A, C2_09820W_A, C2_09860C_A, C2_09880C_A, C2_09970C_A, C2_09980W_A, C2_10130W_A, C2_10320C_A, C2_10630W_A, C2_10650W_A, C2_10700C_A, C2_10830W_A, C2_10860C_A, C3_00210C_A, C3_00230C_A, C3_00360W_A, C3_00390W_A, C3_00440W_A, C3_00520W_A, C3_00590W_A, C3_00620C_A, C3_00630W_A, EIS1,
C3_00890C_A, C3_00910W_A, C3_01020W_A, C3_01100W_A, C3_01130C_A, C3_01280W_A, C3_01540W_A, C3_01620W_A, C3_01660W_A, C3_01670W_A, C3_01690W_A, C3_01800C_A, C3_01820W_A, C3_01940C_A, C3_02080W_A, C3_02090C_A, PSP2, C3_02360C_A, C3_02710W_A, C3_02720W_A, C3_02900W_A, C3_02920W_A, C3_02990C_A, C3_03150W_A, C3_03210W_A,
C3_03230C_A, C3_03370C_A, C3_03410C_A, C3_03460C_A, C3_03530W_A, C3_03760W_A, C3_03930W_A, C3_03980C_A, C3_04100W_A, C3_04130W_A, C3_04170W_A, C3_04210W_A, C3_04420W_A, C3_04650W_A, C3_04780C_A, C3_04790W_A, C3_04800C_A, C3_04840C_A, C3_04920C_A, C3_05080W_A, C3_05090C_A, C3_05320W_A, C3_05400C_A, C3_05410W_A, C3_05450C_A,
C3_05680W_A, C3_05750C_A, C3_05760W_A, C3_05990C_A, C3_06140W_A, C3_06270C_A, C3_06280W_A, C3_06370C_A, C3_06400C_A, C3_06410C_A, C3_06490W_A, C3_06530W_A, C3_06600C_A, C3_06660C_A, C3_06700C_A, C3_06710W_A, C3_06730W_A, C3_06860C_A, C3_06940W_A, C3_07280C_A, C3_07290W_A, C3_07330W_A, C3_07370W_A, C3_07380W_A, C3_07450C_A,
EVP1, C3_07490W_A, C3_07540C_A, RAD4, C3_07740W_A, C3_07760C_A, C3_07770C_A, C3_07840C_A, C3_07940W_A, C4_00050W_A, C4_00070C_A, C4_00080C_A, C4_00100C_A, C4_00170W_A, C4_00190W_A, C4_00260W_A, C4_00390W_A, C4_00410W_A, C4_00590C_A, C4_00770C_A, C4_00840W_A, C4_00860C_A, C4_00920C_A, C4_01220C_A, C4_01230C_A,
C4_01240C_A, C4_01280C_A, C4_01290W_A, C4_01300W_A, C4_01310W_A, C4_01760W_A, ATG11, C4_01800W_A, C4_01830C_A, C4_01860C_A, C4_01950W_A, C4_01970W_A, C4_02150C_A, C4_02340W_A, C4_02420C_A, C4_02580W_A, SLX4, C4_02620C_A, C4_02720C_A, C4_02740W_A, C4_02860W_A, C4_02920W_A, C4_02930W_A, C4_03000C_A, MGM1,
C4_03200C_A, C4_03300C_A, C4_03370C_A, C4_03480C_A, C4_03530W_A, C4_03960W_A, C4_03990C_A, C4_04010W_A, C4_04020C_A, C4_04140W_A, C4_04190C_A, C4_04250W_A, C4_04270W_A, C4_04330C_A, C4_04380C_A, C4_04440W_A, C4_04500C_A, C4_04560C_A, C4_04620C_A, C4_04670C_A, C4_04760C_A, C4_04800W_A, C4_04860W_A, C4_04980W_A, C4_05080C_A,
C4_05250W_A, C4_05350W_A, C4_05390W_A, C4_05440C_A, C4_05580C_A, SEG1, C4_05620C_A, C4_05650W_A, C4_05900C_A, REV1, C4_06160W_A, C4_06220C_A, C4_06230C_A, C4_06280C_A, C4_06420W_A, C4_06660W_A, C4_06730C_A, C4_06740C_A, C4_06810C_A, MNN46, C4_07010C_A, C4_07020C_A, C4_07160W_A, C4_07170C_A, C4_07220C_A,
C5_00060C_A, C5_00080C_A, C5_00100C_A, C5_00140C_A, C5_00390C_A, UBC13, C5_00750C_A, C5_00800C_A, SET5, C5_01070C_A, C5_01200W_A, C5_01230C_A, C5_01290C_A, C5_01350W_A, C5_01420W_A, C5_01590W_A, C5_01880C_A, RIB2, C5_02110W_A, C5_02140C_A, C5_02320C_A, C5_02330W_A, OPY1, SRG1, C5_02390C_A,
C5_02400W_A, C5_02500C_A, C5_02510C_A, C5_02520W_A, C5_02560C_A, C5_02640W_A, C5_02690W_A, C5_02810W_A, C5_02920W_A, C5_03210C_A, C5_03260C_A, C5_03430W_A, C5_03490C_A, C5_03510C_A, C5_03630C_A, C5_03710C_A, C5_03780C_A, C5_03930C_A, C5_03940C_A, C5_03950W_A, C5_03960W_A, C5_04050W_A, C5_04150C_A, C5_04170W_A, C5_04260W_A,
C5_04320C_A, C5_04330W_A, C5_04350C_A, C5_04360C_A, C5_04380C_A, C5_04470C_A, C5_04900C_A, C5_04940W_A, C5_05040W_A, C5_05200C_A, C5_05210W_A, C5_05360C_A, C5_05440C_A, C5_05460C_A, C6_00080C_A, C6_00120W_A, C6_00190W_A, C6_00230W_A, C6_00240C_A, C6_00250W_A, C6_00270W_A, C6_00290W_A, C6_00490W_A, C6_00540W_A, C6_00660C_A,
C6_00700C_A, C6_00710W_A, C6_00800C_A, C6_00810C_A, GPX31, C6_00890W_A, AIP5, C6_00930C_A, C6_00980C_A, C6_01370W_A, C6_01380C_A, C6_01450C_A, C6_01490C_A, C6_01880W_A, C6_01940W_A, C6_02030C_A, SLM2, C6_02090C_A, CMI1, C6_02160W_A, C6_02200C_A, C6_02210W_A, C6_02410W_A, C6_02540C_A, C6_02580W_A,
C6_02640C_A, C6_02650C_A, C6_02660C_A, C6_02800W_A, C6_02950C_A, C6_02980C_A, C6_03000C_A, C6_03040C_A, C6_03050C_A, C6_03090W_A, C6_03150C_A, C6_03240W_A, C6_03260W_A, C6_03310W_A, C6_03320W_A, C6_03370W_A, C6_03590C_A, C6_03620C_A, C6_03780C_A, C6_03880W_A, C6_03910C_A, C6_03960W_A, C6_03990C_A, C6_04100W_A, C6_04250W_A,
C6_04280W_A, C6_04400W_A, C6_04410C_A, C6_04420W_A, C6_04440C_A, C6_04480C_A, C6_04510C_A, C6_04650W_A, C7_00070C_A, C7_00130W_A, C7_00140C_A, C7_00150W_A, C7_00230W_A, C7_00300W_A, C7_00340C_A, C7_00350C_A, C7_00410C_A, C7_00420C_A, C7_00580C_A, C7_00600C_A, C7_00610C_A, C7_00630C_A, GDA100, C7_01050W_A, MSC3,
C7_01100C_A, C7_01170C_A, C7_01280C_A, C7_01380W_A, C7_01430C_A, C7_01490W_A, C7_01500W_A, C7_01510W_A, C7_01680C_A, C7_01700W_A, C7_01720W_A, C7_01940C_A, C7_01990C_A, C7_02000C_A, C7_02010C_A, C7_02080W_A, C7_02370W_A, C7_02420C_A, C7_02430C_A, C7_02450W_A, C7_02470C_A, C7_02530C_A, C7_02540W_A, C7_02600C_A, C7_02610C_A,
C7_02850W_A, C7_02930C_A, C7_03030W_A, C7_03150W_A, C7_03240W_A, C7_03280C_A, C7_03310W_A, C7_03370C_A, C7_03460W_A, C7_03480W_A, C7_03500W_A, C7_03660C_A, C7_03680W_A, C7_03690W_A, C7_03860W_A, C7_03890C_A, C7_04000W_A, C7_04080C_A, C7_04090C_A, C7_04170W_A, C7_04210C_A, C7_04240C_A, C7_04260W_A, CAF16, CAN3,
CAP4, CAR2, CAT2, CBP1, CBR1, CCP1, CCS1, CCT3, CCT5, CDA2, CDC10, CDC11, CDC12, CDC13, CDC15, CDC19, CDC20, CDC21, CDC28, CDC3, CDC34, CDC37, CDC4, CDC48, CDC50,
CDC55, CDC60, CDG1, CDR1, CDR11, CDR2, CDR4, CEK1, CEK2, CEX1, CFL11, CGR1, CHA1, CHK1, CHO1, CHS1, CHS2, CHS3, CHS4, CHS5, CHS8, CIP1, CIRT4B, CLC1, CLG1,
CLN3, CMD1, CMK1, CMK2, CMP1, COQ3, COQ4, COQ6, COX9, CPH1, CPH2, CPP1, CPR3, CPR6, CPY1, CRG1, CRH11, CRL1, CRN1, CRP1, CRZ2, CR_00090C_A, CR_00110W_A, CR_00220W_A, CR_00290W_A,
CR_00350W_A, CR_00470W_A, CR_00690C_A, CR_00710C_A, CR_00750C_A, CR_00880W_A, CR_00910W_A, CAB3, CR_01090W_A, CR_01440C_A, CR_01490C_A, CR_01720W_A, CR_01770C_A, BIO4, CR_02120C_A, CR_02260C_A, CR_02270C_A, CR_02300C_A, CR_02390W_A, CR_02470W_A, CR_02610C_A, CR_02800C_A, CR_02880W_A, CR_03130W_A, CR_03480W_A,
CR_03510W_A, CR_03520C_A, CR_03560W_A, CR_03580C_A, CR_03590C_A, CR_03600C_A, CR_03620C_A, CR_03690W_A, CR_03730C_A, CR_03760W_A, CR_03860C_A, CR_03930C_A, CR_03980W_A, CR_04120C_A, ARP5, CR_04490C_A, CR_04500C_A, CR_04680C_A, CR_04730W_A, CR_04760C_A, CR_04770C_A, CR_04820W_A, CR_04860C_A, CR_04870C_A, CR_05030W_A,
CR_05200C_A, CR_05440W_A, CR_05710C_A, CR_05750W_A, CR_05760C_A, CR_05800C_A, CR_06040W_A, CR_06170W_A, CR_06250W_A, CR_06260W_A, CR_06270W_A, CR_06320C_A, CR_06380C_A, HRD1, CR_06500C_A, CR_06510W_A, CR_06550C_A, CR_06570C_A, CR_07080W_A, CR_07140C_A, CR_07160C_A, CR_07170W_A, CR_07220C_A, CR_07250C_A, CR_07260C_A,
CR_07350W_A, CR_07480W_A, CR_07680C_A, CR_07700W_A, CR_07780W_A, CR_07830C_A, CR_07840C_A, CR_07910C_A, CR_07920W_A, CR_08000C_A, CR_08050C_A, CR_08190W_A, CR_08350W_A, CR_08430W_A, CR_08450C_A, CR_08480C_A, CR_08550W_A, UBC9, CR_08650C_A, CR_08670C_A, CR_08680C_A, CR_08880C_A, CR_08920W_A, CR_09010C_A, CR_09040W_A,
CR_09070C_A, CR_09090C_A, CR_09110C_A, CR_09140C_A, CR_09230C_A, CR_09240C_A, CR_09330C_A, UBC7, CR_09440C_A, CR_09460C_A, CR_09530C_A, CR_09570W_A, CR_09580C_A, CR_09590W_A, CR_09610C_A, CR_09700W_A, CR_09750C_A, CR_09840C_A, CR_09930W_A, CR_09940W_A, CR_10020C_A, CR_10040W_A, CR_10060W_A, PPP1, CR_10500C_A,
CR_10510W_A, CR_10530W_A, CR_10770W_A, CR_10800C_A, CSC25, CSH1, CSP37, CSR1, CST5, CTA24, CTA26, CTA6, CTA8, CTA9, CTM1, CTN1, CTN3, CTR1, CTR2, CUE5, CUP1, CUP9, CYB2, CYB5, CYP1,
CYP5, CYS3, DAC1, DAK2, DAL1, DAL4, DAP1, DBF4, DBP5, DBR1, DCK1, DCK2, DCR1, DDR48, DEF1, DEM1, DES1, DFG16, DFI1, DIT1, DIT2, DLD1, DNA2, DOG1, DOS2,
DOT5, DPB4, DPM1, DPM3, DPP3, DUG3, DUR32, EAF6, EAP1, EBP1, ECE1, ECM15, ECM17, ECM21, ECM29, ECM33, ECM331, ECM38, ECM39, ECM4, ECM7, EFG1, EHD3, EHT1, EMP24,
ENO1, ERG1, ERG10, ERG11, ERG24, ERG251, ERG27, ERG3, ERG4, ERG5, ERG7, ERG8, ERG9, ERP5, ERV46, ETR1, EXG2, EXO70, FAA2, FAA2-1, FAA2-3, FAB1, FAD2, FAR1, FAS1,
FAS2, FAV1, FAV2, FAV3, FBA1, FBP1, FCY2, FDH1, FDH3, FET3, FET34, FET99, FGR13, FGR14, FGR23, FGR27, FGR38, FGR43, FGR51, FGR6-10, FGR6-3, FGR6-4, FLO9, FMO1, FMO2,
FMP27, FMP45, FOX2, FPG1, FRE3, FRE30, FRE7, FRP3, FRP5, FRP6, FTR1, FUM11, FUR4, GAC2, GAD1, GAL1, GAL10, GAL4, GAL7, GAP4, GCA1, GCA2, GCF1, GCN2, GCY1,
GDB1, GDE1, GDH2, GDI1, GEF2, GFA1, GGA2, GIG1, GIT1, GIT3, GIT4, GLC3, GLG2, GLK1, GLK4, GLN1, GLN4, GLO1, GLO2, GLX3, GLY1, GNA1, GND1, GOR1, GPA2,
GPD2, GPH1, GPM1, GPM2, GPX1, GPX2, GRE2, GRE3, GRP2, GRR1, GRS1, GSC1, GSL1, GSP1, GST2, GST3, GTT11, GTT13, GVP36, GYP1, GYP7, HAC1, HAK1, HBR1, HEM13,
HET1, HEX1, HEX3, HGC1, HGT1, HGT12, HGT18, HGT19, HGT2, HGT6, HGT7, HGT9, HHT1, HIS1, HLJ1, HMS1, HNT1, HOF1, HOL4, HOS1, HPD1, HPT1, HRQ2, HRR25, HRT2,
HSE1, HSM3, HSP104, HSP12, HSP21, HSP70, HSP78, HWP1, HWP2, HXK1, HXK2, HXT5, HYR1, HYU1, IAH1, ICL1, IDI1, IDP2, IFA14, IFA21, IFA4, IFD6, IFE2, IFF11, IFF4,
IFF5, IFF6, IFF9, IFH1, IFR1, IFR2, IHD1, IHD2, ILV5, IML2, INN1, INO1, INP51, IPK1, IPK2, IPP1, IQG1, IRO1, IRS4, ISN1, IST2, ITR1, JAB1, JEN2, KCH1,
KEX2, KIC1, KIN2, KIP4, KIS2, KRE1, KRE9, KSP1, LAG1, LAP3, LAP41, LEM3, LEU1, LEU42, LIG4, LIP7, LIP8, LMO1, LPI9, LSP1, LTP1, LYS143, MAC1, MAE1, MAK32,
MAL2, MAL31, MBF1, MSC7, MDG1, MDH1, MDM34, MDR1, MEP2, MET15, MET6, MHP1, MIH1, MIM1, MIT1, MKK2, MLC1, MLH1, MLS1, MLT1, MMD1, MNL1, MNN1, MNN12, MNN15,
MNN22, MNN24, MNN9, MNR2, MNT1, MNT2, MNT4, MOB1, MOH1, MPT5, MRF1, MRP8, MRV2, MRV8, MSB2, MSH2, MSI3, MSN4, MSO1, MSS4, MTLA1, MUC1, MUM2, MUQ1, MXR1,
NAG1, NAG6, NAT4, NCE102, NCP1, NCR1, NIF3, NIP100, NOP4, NPR2, NPT1, NSP1, NTF2, NTH1, NUO1, OFD1, OFR1, OLE1, OLE2, OP4, OPI1, OPT1, OPT4, OPT6, ORC3,
ORM1, OSH3, OSM1, OSM2, OXR1, OYE32, PAN6, PCK1, PCT1, PDC11, PDC12, PDI1, PDK2, PDR17, PDX3, PEP1, PEP12, PEP7, PEP8, PEX22, PEX4, PEX5, PFK1, PFK2, PFY1,
PGA10, PGA13, PGA17, PGA18, PGA23, PGA4, PGA44, PGA45, PGA52, PGA54, PGA56, PGA57, PGA60, PGA61, PGA62, PGI1, PGK1, PHM7, PHO15, PHO23, PHR1, PHR2, PIKA, PIL1, PIN3,
PKH2, PKH3, PLB1, PLB2, PLB3, PLB4.5, PLB5, PLC1, PLC2, PLD1, PMI1, PMT4, PNG2, PNP1, POB3, POL3, POL93, POS5, POT1, POX1-3, PPE1, PPT2, PRA1, PRB1, PRC2,
PRC3, PRD1, PRE9, PRK1, PRN2, PRP13, PRP45, PSA2, PSD1, PSD2, PSP1, PST1, PST2, PTH1, PTK2, PTP1, PTP2, PTP3, PUP2, PUT1, PUT4, PXP2, PYC2, QDR1, RAC1,
RAD1, RAD10, RAD16, RAD50, RAD51, RAD52, RAD57, RAD7, RAD9, RAM2, RAS1, RAS2, RAX1, RAX2, RBK1, RBR1, RBT1, RBT4, RCT1, RDH54, RDI1, RFA2, RFC1, RFG1, RFX2,
RGA2, RGD1, RHO1, RHO2, RHO3, RHR2, RIA1, RIB4, RIB5, RIM13, RIM20, RME1, RNH1, RNR1, RNR21, RNR22, ROB1, ROM2, ROT1, ROT2, RPF1, RPL37B, RPL40B, RPN5, RPN7,
RPN8, RPR2, RPS20, RPS5, RPT6, RSN1, RSP5, RSR1, RTA4, RTS1, RTT109, RVS161, RVS167, SAC1, SAC6, SAH1, SAP10, SAP30, SAP4, SAP5, SAP6, SAP9, SAP98, SAP99, SCL1,
SCS7, SCT2, SCW4, SDS22, SDS24, SEC1, SEC13, SEC14, SEC20, SEC22, SEC23, SEC24, SEC72, SEC9, SEH1, SEP7, SET3, SFC1, SFH5, SFL2, SGO1, SGS1, SGT1, SGT2, SHA3,
SHE3, SHM1, SHP1, SIP5, SIR2, SIT1, SKN2, SKN7, SKP1, SLA2, SLD1, KER1, SLN1, SLY41, SMF12, SMI1, SMP2, SMT3, SNF1, SNG3, SNG4, SNQ2, SOD3, SOD5, SOD6,
SOG2, SOL3, SOU1, SPF1, SPP1, SPR3, SPT14, SPT3, SRB1, SRD1, SRO77, SRR1, SRV2, SSD1, SSN6, SSO2, SSP96, SSR1, SSU81, STB3, STE11, STE23, STE4, STE50, STF2,
STP2, STP4, SUA72, SUC1, SUI1, SUN41, SUR2, SUR7, SVF1, TAL1, TDH3, TEC1, TEF4, TEN1, TERT, TFG1, TFS1, TGL99, THI13, TIP120, TKL1, TLO1, TLO10, TLO13, TLO34,
TLO9, TMA19, TNA1, TPI1, TPM2, TPO4, TPS1, TPS2, TPS3, TPT1, TRK1, TRM12, TRP99, TRS20, TRY3, TRY4, TRY5, TSA1B, TSC2, TTR1, TUB1, TUB2, TUS1, TYE7, TYR1,
UAP1, UBA1, UBA4, UBC15, UBC8, UBI3, UBI4, UBP13, UBR1, UCF1, UFE1, UGA1, UGA11, UGA2, UGA32, UGA6, UGP1, UME6, UPC2, URA6, USO1, USO6, UTR2, VAC8, VAM3,
VAN1, VMA13, VMA4, VPH2, VPS17, VPS21, VPS27, VPS28, VPS33, VPS35, VPS41, VPS53, VPS70, VTC4, WBP1, WH11, WOR3, WSC1, WSC2, WSC4, XKS1, XYL2, YAK1, YCK2, YDC1,
YHB1, YKE2, YKT6, YPT1, YPT53, YPT7, YPT72, YSA1, YTH1, YUH2, YVC1, ZCF10, ZCF16, ZCF18, ZCF23, ZCF27, ZCF28, ZCF30, ZCF38, ZCF39, ZCF7, ZCF9, ZDS1, ZFU2, ZNC1,
ZPR1, ZRT101, ZRT2, ZSF1, ZWF1, tK(CUU)2, tS(CAG)1

NanoString wt vs TF mutant (indirect evidence; PMID 31116789). Strain SC5314. Condition: Hyphal growth (RPMI + 10% serum at 37°C for 4 hours). Genes negatively regulated (91):
ACE2, ALS2, ALS5, ALS6, ALS7, ALS9, AOX2, ARG81, ARP3, C1_05160C_A, KIN28, C1_08610C_A, C1_10190W_A, C1_10950C_A, C2_08620W_A, C3_02260C_A, C4_00680W_A, C5_03510C_A, C6_02190C_A, C6_02480W_A, C6_03370W_A, CAK1, CAT1, CDC28, CDC5,
CDC7, CDR2, CHT2, CHT3, CSH1, CUP9, DBF2, DFG5, ELF1, ENA2, ENA21, FKH2, FRP1, GIN4, GPD1, HAP3, HAP43, HTA1, HTA2, IFD6, IPL1, IRE1, MPS1, MRR2, NDT80,
NPR1, NRG1, PGA13, PGA25, PGA34, PGA37, PGA48, PGA53, PGA7, PHO85, PHO89, PIR1, POL1, RBR1, RBR2, RBT5, RFG1, RPN4, RTA3, SAP1, SAP10, SAP2, SAP99, SCW11, SGA1,
SIN3, SMC2, SNF1, SOD4, SOD6, SSB1, SUT1, TPK1, TPK2, TRR1, TRX1, TTR1, TUP1, WH11, YWP1, ZRT2

RNA-seq - wt vs TF mutant (indirect evidence; PMID 31116789). Strain SC5314. Condition: Hyphal growth (RPMI + 10% serum at 37°C for 4 hours). Genes negatively regulated (51):
ARC35, C1_00790W_A, NUE2, C1_04960C_A, C1_06030C_A, C1_11910W_A, C2_06620W_A, C2_06890C_A, C2_08540C_A, C2_08690C_A, C2_09960W_A, C2_10060C_A, PPR7, C3_01050C_A, C3_01230C_A, C3_05330C_A, C3_05440C_A, C3_06920W_A, C3_07030C_A, C4_02330C_A, C4_03080W_A, C4_03870C_A, C4_05830W_A, C6_02550W_A, C7_01400C_A,
NSL1, C7_02140W_A, C7_03780C_A, CHT2, CPA1, PRP40, CR_06920W_A, CR_07110C_A, DSL1, ERG20, HBR2, HSP31, IME2, LYS9, PGA5, PRP39, RCY1, RMS1, SPR28, ZCF6, C1_13150W_A, CR_07610C_A, C1_13460W_A, C1_01310W_A, C2_00990W_A,
CR_05040W_A

RNA-seq - wt vs TF mutant (indirect evidence; PMID 31116789). Strain P57055. Condition: Hyphal growth (RPMI + 10% serum at 37°C for 4 hours). Genes positively regulated (33):
ARC40, C1_11280W_A, C1_12990W_A, C1_14350W_A, C1_14480W_A, C2_01800W_A, C2_04180C_A, C2_10870W_A, C3_04190W_A, C3_04870W_A, C3_07430W_A, C4_01620C_A, C4_02170C_A, C4_03460C_A, C5_01020C_A, C7_03580C_A, CR_09060W_A, GLT1, HAL21, HOL2, HST6, LIP5, MFALPHA, MTLA2, MTLALPHA1,
PHO112, RIB3, SRP40, STE18, TES1, ZCF26, tG(GCC)6, tS(AGA)2

RNA-seq - wt vs TF mutant (indirect evidence; PMID 31116789). Strain P75010. Condition: Hyphal growth (RPMI + 10% serum at 37°C for 4 hours). Genes positively regulated (32):
ATO10, BIO32, C1_00030C_A, C1_00090W_A, C1_05250W_A, C1_08240C_A, C1_09240C_A, C1_10170W_A, C1_11290W_A, C2_02790C_A, MNN42, C4_00290C_A, C5_05510C_A, C6_01420C_A, C6_02450W_A, C6_02620C_A, C7_03560W_A, CZF1, DAL9, DUR1,2, DUR3, GAT1, HGT16, HSP30, LIP2,
PAD1, PGA58, SAP2, TAR1, UEC1, tV(AAC)1, C4_05720W_A

RNA-seq - wt vs TF mutant (indirect evidence; PMID 31116789). Strain P76067. Condition: Hyphal growth (RPMI + 10% serum at 37°C for 4 hours). Genes positively regulated (53):
ATO9, C1_02500W_A, C1_02730W_A, C1_03840W_A, C1_03950C_A, C1_07450W_A, C1_08040W_A, C1_10980W_A, C1_11180C_A, C1_12540W_A, C1_12630C_A, CIS303, C2_05420C_A, C2_05600W_A, C2_08750W_A, C2_10330C_A, C3_03920W_A, C3_05790C_A, C3_06240C_A, C3_07580W_A, C4_00640W_A, C4_03400W_A, C4_04200C_A, C4_04350W_A, C4_05200C_A,
C5_03880C_A, C5_04480C_A, C5_04980W_A, C6_03600C_A, C7_01690W_A, C7_03470W_A, C7_03550C_A, CRD2, CR_05960W_A, CR_10460W_A, HGT8, JEN1, PGA11, PRY1, QCR7, REX3, SOU2, TEM1, tY(GUA)3, C2_08300C_A, C2_00670C_A, C4_04540C_A, C7_02230W_A, C1_12020W_A, C1_14370W_A,
CR_09430C_A, C4_06320C_A, C7_01860W_A

RNA-seq - wt vs TF mutant (indirect evidence; PMID 31116789). Strain SC5314. Condition: Hyphal growth (RPMI + 10% serum at 37°C for 4 hours). Genes positively regulated (52):
BNR1, C1_02690C_A, C1_04460C_A, C1_06860W_A, C1_09210C_A, C1_11260C_A, C1_11950W_A, C1_14430C_A, C1_14470W_A, C1_14520W_A, C2_07700C_A, C3_00050C_A, C3_00120W_A, C3_01180C_A, C3_07920W_A, C4_07260W_A, C5_05240C_A, C7_00040C_A, C7_00060C_A, C7_04160W_A, C7_04340C_A, CAG1, CNH1, CR_01220W_A, CR_01340W_A,
BIO3, CR_04220C_A, CR_06030C_A, CR_06100C_A, CR_10810C_A, EMC9, EST1, HMI1, HPA2, MNN14, MSB1, NAD3, NAG3, NAT5, OPT2, PGA25, PGA46, PSO2, RDN5, RPR1, SCR1, SEC61, SYS1, ZCF1, tE(UUC)1,
tQ(UUG)4, C3_07870W_A

RNA-seq - wt vs TF mutant (indirect evidence; PMID 31116789). Strain P57055. Condition: Hyphal growth (RPMI + 10% serum at 37°C for 4 hours). Genes negatively regulated (50):
BUD20, C1_00020C_A, C1_06300W_A, C1_09320C_A, C1_10590W_A, C1_12690C_A, C1_12910W_A, C1_13180W_A, C1_13430C_A, C2_05310C_A, C2_06280C_A, C2_09280C_A, C2_09540W_A, C3_06540C_A, IML3, C4_01630C_A, C6_01300W_A, C6_02420W_A, C7_00880C_A, C7_02520W_A, CM_00340W, CR_02510W_A, CR_02570C_A, CR_05310W_A, CR_05350W_A,
YBH3, CR_06620W_A, CR_08270W_A, CR_09660W_A, CSP1, DAD1, DAL52, ERG6, GAL102, GTR1, GTT1, HGT17, IFF3, PEX11, PEX17, PRI2, PRM9, RBR2, RGS2, SGA1, SMD3, SNM1, C1_12300W_A, C1_12420C_A, C4_01030W_A
